Pathway figure: Generation and function of SCFAs
Paper: Short-chain fatty acids in nonalcoholic fatty liver disease: New prospects for short-chain fatty acids as therapeutic targets. Xinyu Li, et al. Heliyon. 2024 Mar 15;10(5). PMC10937592, F1
Possible Homo sapiens genes, matched automatically to the figure's text: HDAC9, HDAC1, HDAC2, HDAC3, HDAC8, HDAC4, HDAC5, HDAC7, HDAC6, HDAC10, SIRT1, SIRT2, SIRT3, SIRT4, SIRT5, SIRT6, SIRT7, HDAC11, FFAR3, FFAR2, GCG, GLP1R, ZGLP1

Caption: Generation and function of SCFAs.GM converts dietary fibre into pyruvate by glycolysis, then converts pyruvate into acetate, propionate, and butyrate through acetyl CoA, lactic acid and succinate pathways, respectively. Firstly, SCFAs as inhibitors of HDACs regulate inflammatory response of NAFLD. Secondly, SCFAs bind to GPR41 and GPR43 to promote intestinal endocrine L cells secretion of GLP-1 to restrain hepatic steatosis. Thirdly, SCFAs stimulate brown adipose tissue to improve NAFLD. Fourthly, SCFAs regulate liver mitochondrial function to improve NAFLD. Fifthly, SCFAs maintain energy circulation of body and promote hepatic metabolic balance. GM, gut microbiota; SCFAs, short-chain fatty acids; NAFLD, Nonalcoholic fatty liver disease; HDAC, histone deacetylase; GPR41, G protein-coupled receptor 41; GPR43, G protein-coupled receptor 43; GLP-1, glucagon-like peptide-1
